Automatic matches of the figure's words to Homo sapiens gene names (unchecked): INTU, RARA, RAB40B, RARB, RARG, RXRA, RXRB, RXRG, NCOR1, NCOR2, HDAC9, HDAC1, HDAC2, HDAC3, HDAC8, HDAC4, HDAC5, HDAC7, HDAC6, HDAC10, SIRT1, SIRT2, SIRT3, SIRT4, SIRT5, SIRT6, SIRT7, HDAC11

Caption: RAR/RXR signaling pathway within target cell. RARE: retinoic acid response element; NCoR: nuclear receptor corepressor; HDAC: histone deacetylase.
Paper: Retinoids as anti-cancer agents and their mechanisms of action. Ying Jin, et al. Am J Cancer Res. 2022;12(3):938-960. PMC8984900, F3
Pathway figure: Retinoids as anti-cancer agents and their mechanisms of action
